Relations of Homo sapiens NEK7 in Comparative Toxicogenomics Database, through Pathway Commons
This database curates links between chemicals and genes. Its gene-to-gene pairs are inferred by rule, often only because both genes are linked to the same chemical, so the cited papers may not show a direct effect.

NEK7 has its expression controlled by ESR1 [PMID 14699072].
NEK7 has its state changed by AQP7 [PMID 11972053, 32406909]; AQP9 [PMID 11972053, 19341753, 32406909]; AS3MT [PMID 28537708, 32406909]; CTSL [PMID 23968587, 32406909]; CXCL8 [PMID 25435355, 28238931]; GSTO1 [PMID 16930657, 32406909]; HSPA1A [PMID 25435355, 31730894]; PNP [PMID 12928150, 19248796, 32406909]; SLCO1B1 [PMID 16479312, 32406909].
NEK7 is affected by 2,2',4,4'-Tetrabromodiphenyl ether [PMID 31675489]; 2,4,6-tribromophenol [PMID 31675489]; 2,4-dibromophenyl 2,4,6-tribromophenyl ether [PMID 31675489]; Arsenic Trioxide [PMID 22521957]; aflatoxin B1 [PMID 27153756]; aristolochic acid A [PMID 33212167]; arsenite(3-) [PMID 32406909]; benzo[a]pyrene [PMID 25435355, 27901495]; benzo[a]pyrene diol epoxide I [PMID 19150397]; bisphenol A [PMID 29275510, 31675489]; cadmium atom [PMID 35301059]; cisplatin [PMID 27392435]; cobalt dichloride [PMID 19376846]; dicrotophos [PMID 28302478]; nickel atom [PMID 23195993]; perfluorooctane-1-sulfonic acid [PMID 27153767]; raloxifene hydrochloride [PMID 14699072]; silicon dioxide [PMID 25895662]; tamoxifen [PMID 14699072]; urethane [PMID 28818685]; valproic acid [PMID 29154799].
NEK7 is in a complex with G3BP1.